Candidate Homo sapiens genes, from OCR of the figure and alias matching: WNT7B, WNT8B, WNT9A, FGF1, FGF2, FGF9, NOTCH2, NOTCH3, WNT3A, WNT5A, EGFR, NOTCH1, ERBB2, FGFR1, IGF1R, FZD8, PIK3R3, PIK3CA, FZD6, FZD5, GRB2, PTEN, PIK3CB, SOS2, FZD3, FZD2, HRAS, KRAS, AKT1, AKT2, AKT3, DVL3, RAF1, BRAF, ARAF, RPS6KB1, RPS6KB2, GSK3B, APC, CTNNB1, NCOA3, JUN, FOS, MYC, CCND1, TP53, TCF7L2, RB1, CDK6, CDK4, DDB2, E2F1, E2F3, CDKN1A, BAX, GADD45A

Caption: STRING protein interaction network of 61 out of 652 genes targeted by the selected miRNAs and directly involved in the breast cancer KEGG pathway (hsa05224).
Paper: Identification of Modulated MicroRNAs Associated with Breast Cancer, Diet, and Physical Activity. Luca Falzone, et al. Cancers (Basel). 2020 Sep;12(9):2555. PMC7564431, F6
Pathway figure: STRING protein interaction network of 61 out of 652 genes targeted by the selected miRNAs and directly involved in the breast cancer KEGG pathway (hsa05224)
